EC 2.5.1.15: dihydropteroate synthase (BRENDA) (part 4 of 5)
Reaction: (7,8-dihydropterin-6-yl)methyl diphosphate + 4-Aminobenzoate = diphosphate + 7,8-dihydropteroate

Protein in Pneumocystis jirovecii: studied in [Robberts 2005, Hiromasa 2008, Tyagi 2008, Lumb 2009, Hevener 2010]; Q9UUP4 [Iliades 2005, Wissmann 2006]
Natural substrates and products in Pneumocystis jirovecii: 2-amino-4-hydroxy-6-hydroxymethyl-7,8-dihydropteridine diphosphate + 4-aminobenzoate -> diphosphate + 7,8-dihydropteroate [Iliades 2005, Wissmann 2006]
Inhibitors (-) in Pneumocystis jirovecii: dapsone [Iliades 2005]; sulfacetamide [Iliades 2005]; sulfachlorpyridazine [Iliades 2005]; Sulfadiazine [Iliades 2005]; sulfadimethoxine [Iliades 2005]; sulfadoxine [Iliades 2005]; sulfamerazine [Iliades 2005]; sulfamethoxazole [Iliades 2005]; sulfamethoxypyridazine [Iliades 2005]; sulfamoxole [Iliades 2005]; sulfanilamide [Iliades 2005]; sulfapyridine [Iliades 2005]; sulfaquinoxaline [Iliades 2005]; sulfathiazole [Iliades 2005]; sulfisoxazole [Iliades 2005]; trimethoprim-sulfamethoxazole [Wissmann 2006]; 7-amino-3-(1-carboxyethyl)-1-methyl-pyrimido (4,5-c)-pyridazine-4,5(1H,6H)-dione [Lumb 2009, Hevener 2010]
Function in Pneumocystis jirovecii: physiological function (the prevalence of DHPS mutations in Pneumocystis jirovecii strains isolated from South African Pneumocystis jirovecii pneumonia patients are examined. Mutations resulting in amino-acid substitutions Thr55Ala and/or Pro57Ser are detected in Pneumocystis jirovecii from 85/151 (56%) patients. The high frequency of PCP episodes with Pneumocystis jirovecii harbouring DHPS mutations in South Africa indicates that populations of this fungus are evolving under considerable selective pressure exerted by sulfa-containing antibiotics) [Hiromasa 2008]; physiological function (mutation at DHPS locus amongst Pneumocystis jiroveci isolates obtained at a tertiary care hospital in north India are investigated. Using microscopic examination Pneumocystis jiroveci is detected in four cases and major surface glycoprotein gene is amplified in five cases. Further, amplification of DHPS gene is successful in four of the five cases positive by major surface glycoprotein gene PCR. No point mutation is observed and all four isolates presented wild-type sequences at DHPS gene by RFLP analysis) [Tyagi 2008]
Source tissue in Pneumocystis jirovecii: bronchoalveolar lavage isolates from AIDS patient in Brazil [Wissmann 2006]
Variants in Pneumocystis jirovecii: P519S (mutant with implicated sulfa drug resistance) [Iliades 2005]; T517A (mutant with implicated sulfa drug resistance) [Iliades 2005]; P57S (the prevalence of DHPS mutations in Pneumocystis jirovecii strains isolated from South African Pneumocystis jirovecii pneumonia patients are examined. Mutations resulting in amino-acid substitutions Thr55Ala and/or Pro57Ser are detected in Pneumocystis jirovecii from 85/151 (56%) patients. The high frequency of PCP episodes with Pneumocystis jirovecii harbouring DHPS mutations in South Africa indicates that populations of this fungus are evolving under considerable selective pressure exerted by sulfa-containing antibiotics) [Hiromasa 2008]; T55A (the prevalence of DHPS mutations in Pneumocystis jirovecii strains isolated from South African Pneumocystis jirovecii pneumonia patients are examined. Mutations resulting in amino-acid substitutions Thr55Ala and/or Pro57Ser are detected in Pneumocystis jirovecii from 85/151 (56%) patients. The high frequency of PCP episodes with Pneumocystis jirovecii harbouring DHPS mutations in South Africa indicates that populations of this fungus are evolving under considerable selective pressure exerted by sulfa-containing antibiotics) [Hiromasa 2008]
Cloning in Pneumocystis jirovecii: expression in Escherichia coli [Iliades 2005]
Application in Pneumocystis jirovecii: medicine (sulfonamide resistance in Pneumocystis jirovecii, determination of gene mutations in South African strain of Pneumocystis jirovecii, one of 53 DHPS genes sequenced contains the double mutation T55A/P57S) [Robberts 2005]; biotechnology (the Bacillus anthracis DHPS pterin-binding pocket is analysed using five docking programs (FlexX, Surflex, Glide, GOLD, and DOCK) and nine scoring functions using pose selection/scoring and enrichment studies. Pose selection and scoring use the 7-amino-3-(1-carboxyethyl)-1-methyl-pyrimido (4,5-c)- pyridazine-4,5(1H; 6H)-dione (AMPPD) co-crystal structure as the source structure. RMSD calculations are used to determine how well specific docking/scoring combinations pose and score the ligand in the pterin site. Surflex with Surflex-Score and Glide with GlideScore are the best overall performers for use in virtual screening against the DHPS target, with neither combination showing statistically significant superiority over the other in enrichment studies or pose selection. Post-docking ligand relaxation and consensus scoring does not improve overall enrichment) [Hevener 2010]
Names used in Pneumocystis jirovecii: DHPS [Robberts 2005, Iliades 2005, Wissmann 2006, Hiromasa 2008, Tyagi 2008, Lumb 2009, Hevener 2010]; 7,8-dihydropteroate synthase [Iliades 2005, Wissmann 2006]; dihydropteroate synthetase [Iliades 2005, Wissmann 2006]; dihydropteroate synthase [Hiromasa 2008, Tyagi 2008, Lumb 2009, Hevener 2010]

Protein in Mycobacterium leprae: folP1 (P0C0X1) [Nopponpunth 1999]; folP1 (P0C0X1), folP2 (P0C0X2) [Williams 2000]; folP2 (P0C0X2) [Cambau 2006]
Natural substrates and products in Mycobacterium leprae: 2-amino-4-hydroxy-6-hydroxymethyl-7,8-dihydropteridine diphosphate + 4-aminobenzoate -> diphosphate + 7,8-dihydropteroate [Williams 2000, Cambau 2006]
Substrates and products in Mycobacterium leprae: 2-amino-4-hydroxy-6-hydroxymethyl-7,8-dihydropteridine diphosphate + 4-aminobenzoate -> diphosphate + 7,8-dihydropteroate [Nopponpunth 1999]
Inhibitors (-) in Mycobacterium leprae: dapsone [Nopponpunth 1999, Williams 2000, Cambau 2006]; p-Aminosalicylate [Nopponpunth 1999]; sulfamethoxazole [Nopponpunth 1999]; sulfamethoxypyridazine [Nopponpunth 1999]
Ki in Mycobacterium leprae: 0.000011 mM for dapsone [Nopponpunth 1999]; 0.000025 mM for sulfamethoxypyridazine [Nopponpunth 1999]; 0.00003 mM for sulfamethoxazole [Nopponpunth 1999]
KM in Mycobacterium leprae: 0.0006 mM for p-Aminobenzoic acid [Nopponpunth 1999]; activity in Escherichia coli C600 and recombinant strains [Williams 2000]
Specific activity in Mycobacterium leprae: 0.174 µmol/min/mg (recombinant enzyme) [Nopponpunth 1999]
Variants in Mycobacterium leprae: detection of mutations to predict dapsone resistance [Cambau 2006]; P55A (mutation associated with dapsone resistance) [Cambau 2006]; P55L (mutation associated with dapsone resistance) [Cambau 2006]; T53A (mutation associated with dapsone resistance) [Cambau 2006]; T53I (mutation associated with dapsone resistance) [Cambau 2006]; T53V (mutation associated with dapsone resistance) [Cambau 2006]
Subunits in Mycobacterium leprae: dimer [Nopponpunth 1999]
Molecular weight in Mycobacterium leprae: 60000 Da (gel filtration of Mycobacterium tuberculosis and Mycobacterium leprae dihydropteroate synthase) [Nopponpunth 1999]
pH optimum in Mycobacterium leprae: 8 [Nopponpunth 1999]
Storage in Mycobacterium leprae: -80ºC, pH 7.0, 20% glycerol, 10-30% loss of activity in 1 month [Nopponpunth 1999]
Cloning in Mycobacterium leprae: expression in dihydroxypteroate synthase deficient strain of Escherichia coli [Nopponpunth 1999]; expression in Escherichia coli C600 and in Escherichia coli folP knockout mutant [Williams 2000]
Purification in Mycobacterium leprae: mycobacterial enzymes, from DEAE-Sepharose and other chromatography steps [Nopponpunth 1999]
Names used in Mycobacterium leprae: 7,8-dihydropteroate synthase [Cambau 2006]; DHPS [Cambau 2006]; dihydropteroate synthetase [Cambau 2006]; folP1 [Cambau 2006]

Protein in Yersinia pestis: studied in [Yun 2012, Hammoudeh 2014, Capasso 2014]; A0A384KP04 [Nasr 2020, Zhao 2016, Satuluri 2020, Chotpatiwetchkul 2017]
Reaction and mechanism in Yersinia pestis: (7,8-dihydropterin-6-yl)methyl diphosphate + 4-aminobenzoate = diphosphate + 7,8-dihydropteroate (SN1 reaction mechanism via formation of a novel cationic pterin intermediate, quantum chemical modelling of the initial step, overview. Two conserved loops generate a substructure during catalysis that creates a specific binding pocket for 4-aminobenzoic acid, one of the two DHPS substrates. The carboxylate moiety of 4-aminobenzoic acid is accommodated by Ser221 and the helix dipole of helix alphaLoop7) [Yun 2012]
Natural substrates and products in Yersinia pestis: (2-amino-4-hydroxy-7,8-dihydropteridin-6-yl)methyl diphosphate + 4-aminobenzoate -> diphosphate + 7,8-dihydropteroate [Yun 2012]; (7,8-dihydropterin-6-yl)methyl diphosphate + 4-aminobenzoate -> diphosphate + 7,8-dihydropteroate [Hammoudeh 2014, Capasso 2014, Nasr 2020, Chotpatiwetchkul 2017]; (7,8-dihydropterin-6-yl)methyl diphosphate + 4-aminobenzoate -> diphosphate + 7,8-dihydropteroate (the enzyme catalyzes the condensation between (7,8-dihydropterin-6-yl)methyl diphosphate and 4-aminobenzoate to produce 7,8-dihydropteroate, a precursor of tetrahydrofolate. It plays a great role in folate synthesis pathway essential for amino acids biosynthesis) [Satuluri 2020]
Substrates and products in Yersinia pestis: (7,8-dihydropterin-6-yl)methyl diphosphate + 4-aminobenzoate -> diphosphate + 7,8-dihydropteroate [Satuluri 2020]; (7,8-dihydropterin-6-yl)methyl diphosphate + 4-aminobenzoate -> diphosphate + 7,8-dihydropteroate (mechanistic proposals for dihydropteroate synthase have been systematically investigated using a hybrid QM/MM method. A reaction mechanism is proposed that follows an SN1 process with the rate determining step being C-O bond breaking to give a carbocation intermediate) [Chotpatiwetchkul 2017]
Inhibitors (-) in Yersinia pestis: structural, computational and mutagenesis studies on the catalytic and resistance mechanisms of DHPS with sulfonamide antibiotics, overview [Yun 2012]; 2-(7-amino-1-methyl-4,5-dioxo-1,4,5,6-tetrahydropyrimido[4,5-c]pyridazin-3-yl)propanoic acid (61% inhibition at 0.25 mM) [Hammoudeh 2014]; N-(4-(trifluoromethyl)-benzylidene)-1-(4-(trifluoromethyl))benzylamine (complete inhibition at 0.25 mM) [Hammoudeh 2014]; sulfacetamide (competitive inhibitor) [Capasso 2014]; sulfamethoxazole (competitive inhibitor) [Capasso 2014]; sulfathiazole (competitive inhibitor) [Capasso 2014]; sulfisomidine (competitive inhibitor) [Capasso 2014]; sulfonamide (competitive inhibitor) [Capasso 2014]; 4-[[(2-amino-4-oxo-3,4-dihydropteridin-6-yl)methyl]amino]-N-(3,4-dimethyl-1,2-oxazol-5-yl)benzene-1-sulfonamide [Satuluri 2020]
IC50 in Yersinia pestis: 0.031 mM for 2-(7-amino-1-methyl-4,5-dioxo-1,4,5,6-tetrahydropyrimido[4,5-c]pyridazin-3-yl)propanoic acid (at pH 7.6 and 37°C) [Hammoudeh 2014]
Function in Yersinia pestis: evolution (dihydropteroate synthase is a key enzyme in the folate pathway of bacteria and primitive eukaryotes) [Yun 2012]; metabolism (dihydropteroate synthase is a key enzyme in the folate pathway of bacteria and primitive eukaryotes) [Yun 2012]; metabolism (the enzyme catalyzes the condensation between (7,8-dihydropterin-6-yl)methyl diphosphate and 4-aminobenzoate to produce 7,8-dihydropteroate, a precursor of tetrahydrofolate. It plays a great role in folate synthesis pathway essential for amino acids biosynthesis) [Satuluri 2020]; drug target (target for anti-malarial and anti-bacterial drugs) [Chotpatiwetchkul 2017]
Crystal structure in Yersinia pestis: apo-structure and structure of the complex with pteroate, analysis, overview [Yun 2012]; an inhibitor is soaked into the apo crystals of the enzyme and the structure of the complex is determined to 2.1 A resolution. Thed inhibitor occupies both the pterin and 4-aminobenzoate binding pocket of the enzyme [Zhao 2016]
Names used in Yersinia pestis: DHPS [Yun 2012, Hammoudeh 2014, Capasso 2014, Nasr 2020, Zhao 2016, Chotpatiwetchkul 2017]; FolP [Hammoudeh 2014]; DHP synthase [Capasso 2014]

Protein in Plasmodium chabaudi: studied in [Walter 1974, Walter 1980]
Natural substrates and products in Plasmodium chabaudi: 2-amino-4-hydroxy-6-hydroxymethyl-7,8-dihydropteridine diphosphate + 4-aminobenzoate -> diphosphate + 7,8-dihydropteroate [Walter 1980]
Substrates and products in Plasmodium chabaudi: 2-amino-4-hydroxy-6-hydroxymethyl-7,8-dihydropteridine diphosphate + 4-aminobenzoate -> diphosphate + 7,8-dihydropteroate [Walter 1974]
Metals and ions in Plasmodium chabaudi: Mg2+ (required to synthesize product) [Walter 1974]
Inhibitors (-) in Plasmodium chabaudi: 2-amino-4-hydroxy-6-hydroxymethyl-dihydropteridine [Walter 1974]; p-Aminobenzoate [Walter 1974]; p-Aminosalicylic acid [Walter 1974]; Sulfaguanidine [Walter 1974, Walter 1980]; sulfanilamide [Walter 1974, Walter 1980]; Sulfanilic acid [Walter 1974]; sulfathiazole (competitive to 4-aminobenzoate) [Walter 1974, Walter 1980]; sulfonamide (competitive to 4-aminobenzoate) [Walter 1974, Walter 1980]
Ki in Plasmodium chabaudi: 0.023 mM for p-Aminosalicylic acid [Walter 1974]; 0.043 mM for 2-amino-4-hydroxy-6-hydroxymethyl-dihydropteridine [Walter 1974]; 0.069 mM for Sulfaguanidine [Walter 1974, Walter 1980]; 0.13 mM for sulfanilamide [Walter 1974, Walter 1980]; 0.14 mM for Sulfanilic acid [Walter 1974]; 0.014 mM for sulfathiazole [Walter 1980]
KM in Plasmodium chabaudi: 0.0015 mM for 4-Aminobenzoate [Walter 1974, Walter 1980]
Specific activity in Plasmodium chabaudi: 15.78 µmol/min/mg [Walter 1974, Walter 1980]
Source tissue in Plasmodium chabaudi: erythrocyte [Walter 1974, Walter 1980]
Molecular weight in Plasmodium chabaudi: 190000 Da (Sephadex chromatography) [Walter 1974, Walter 1980]
pH optimum in Plasmodium chabaudi: 8.7 [Walter 1974]; 8.5-9 [Walter 1980]
Temperature optimum in Plasmodium chabaudi: 37 °C (assay at) [Walter 1980]
Purification in Plasmodium chabaudi: precipitation with ammonium sulfate followed by column chromatography [Walter 1974, Walter 1980]

Protein in Pisum sativum: studied in [Rebeille 1997, Mouillon 2002]
Natural substrates and products in Pisum sativum: 2-amino-4-hydroxy-6-hydroxymethyl-7,8-dihydropteridine diphosphate + 4-aminobenzoate -> diphosphate + 7,8-dihydropteroate [Rebeille 1997, Mouillon 2002]
Metals and ions in Pisum sativum: Mg2+ (required to synthesize product) [Rebeille 1997]
Inhibitors (-) in Pisum sativum: 7,8-Dihydropteroic acid [Rebeille 1997, Mouillon 2002]; dihydrofolate monoglutamate [Mouillon 2002]; tetrahydrofolate monoglutamate [Mouillon 2002]
Ki in Pisum sativum: 0.005-0.008 mM for 7,8-dihydropteroate (inhibitor of p-aminobenzoic acid) [Rebeille 1997]; 0.007-0.011 mM for 7,8-dihydropteroate (inhibitor of 6-hydroxymethyl-7,8-dihydropteridine diphosphate) [Rebeille 1997]; KI values of folate derivatives [Mouillon 2002]
KM in Pisum sativum: 0.0006 mM for p-Aminobenzoic acid [Rebeille 1997]; 0.03 mM for 6-hydroxymethyldihydropteridine diphosphate [Rebeille 1997]; activity in plant enzyme and recombinant enzyme [Mouillon 2002]
Specific activity in Pisum sativum: 0.425 µmol/min/mg [Rebeille 1997]; specific activity in plant enzyme and recombinant enzyme [Mouillon 2002]
Localisation in Pisum sativum: mitochondrion [Rebeille 1997, Mouillon 2002]
Source tissue in Pisum sativum: leaf [Rebeille 1997, Mouillon 2002]
Molecular weight in Pisum sativum: 280000-300000 Da (gel filtration) [Rebeille 1997]; 53000 Da (SDS-PAGE analysis of soluble protein) [Mouillon 2002]
pH optimum in Pisum sativum: 9 [Rebeille 1997]
Temperature optimum in Pisum sativum: 30 °C (assay at) [Rebeille 1997, Mouillon 2002]
Cloning in Pisum sativum: expression of recombinant enzyme in Escherichia coli [Mouillon 2002]
Purification in Pisum sativum: anion exchange and affinity column [Rebeille 1997]; recombinant enzyme, affinity column [Mouillon 2002]

Protein in Helicobacter pylori: Q49HL6 [Levin 2007]; G2MFH6 [Satuluri 2020]
Natural substrates and products in Helicobacter pylori: 2-amino-4-hydroxy-6-hydroxymethyl-7,8-dihydropteridine diphosphate + 4-aminobenzoate -> diphosphate + 7,8-dihydropteroate [Levin 2007]; (7,8-dihydropterin-6-yl)methyl diphosphate + 4-aminobenzoate -> diphosphate + 7,8-dihydropteroate (the enzyme catalyzes the condensation between (7,8-dihydropterin-6-yl)methyl diphosphate and 4-aminobenzoate to produce 7,8-dihydropteroate, a precursor of tetrahydrofolate. It plays a great role in folate synthesis pathway essential for amino acids biosynthesis) [Satuluri 2020]
Substrates and products in Helicobacter pylori: (7,8-dihydropterin-6-yl)methyl diphosphate + 4-aminobenzoate -> diphosphate + 7,8-dihydropteroate [Satuluri 2020]
Cofactors in Helicobacter pylori: flavin adenine dinucleotide [Levin 2007]; FMN [Levin 2007]
Inhibitors (-) in Helicobacter pylori: 4-[[(2-amino-4-oxo-3,4-dihydropteridin-6-yl)methyl]amino]-N-(3,4-dimethyl-1,2-oxazol-5-yl)benzene-1-sulfonamide (drug-resistant strains of Helicobacter pylori and multitudinous drug reactions are obstacles in the treatment of Helicobacter pylori infections a reliable tertiary structure of dihydropteroate synthase in complex with inhibitor 4-[[(2-amino-4-oxo-3,4-dihydropteridin-6-yl)methyl]amino]-N-(3,4-dimethyl-1,2-oxazol-5-yl)benzene-1-sulfonamide is constructed by Modeler 9v19. DrugBank compounds of DHPS, published inhibitors, and co-crystal ligand (4-[[(2-amino-4-oxo-3,4-dihydropteridin-6-yl)methyl]amino]-N-(3,4-dimethyl-1,2-oxazol-5-yl)benzene-1-sulfonamide) are docked against dihydropteroate synthase. The best docked compounds are screened against 28.5 million compounds result 1186 structural analogs. Virtual screening workflow and quantum polarized ligand dockings of these compounds against dihydropteroate synthase result three leads that show better XP Gscores, ADME properties, and binding-free energies compared to 4-[[(2-amino-4-oxo-3,4-dihydropteridin-6-yl)methyl]amino]-N-(3,4-dimethyl-1,2-oxazol-5-yl)benzene-1-sulfonamide, DrugBank compounds, and published inhibitors. The proposed leads are also validated by receiver operative characteristic (ROC) curve metrics in the presence of thousand decoys and the best docked existing compounds against DHPS. Long-range molecular dynamics (MD) simulations for 100 ns are executed after post-docking evaluations. Trajectory analysis shows that inter-molecular interactions of the lead-dihydropteroate synthase docking complex are stable throughout the entire runtime of MD simulations than 6MB-DHPS complex and Eliglustat-DHPS complex. The study outcomes showed good competitive binding propensity and active-tunneling of leads over the existing inhibitors, thereby these leads could be ideal inhibitors against dihydropteroate synthase to target Helicobacter pylori) [Satuluri 2020]
Function in Helicobacter pylori: drug target (drug-resistant strains of Helicobacter pylori and multitudinous drug reactions are obstacles in the treatment of Helicobacter pylori infections a reliable tertiary structure of dihydropteroate synthase in complex with inhibitor 4-[[(2-amino-4-oxo-3,4-dihydropteridin-6-yl)methyl]amino]-N-(3,4-dimethyl-1,2-oxazol-5-yl)benzene-1-sulfonamide is constructed by Modeler 9v19. DrugBank compounds of DHPS, published inhibitors, and co-crystal ligand (4-[[(2-amino-4-oxo-3,4-dihydropteridin-6-yl)methyl]amino]-N-(3,4-dimethyl-1,2-oxazol-5-yl)benzene-1-sulfonamide) are docked against dihydropteroate synthase. The best docked compounds are screened against 28.5 million compounds result 1186 structural analogs. Virtual screening workflow and quantum polarized ligand dockings of these compounds against dihydropteroate synthase result three leads that show better XP Gscores, ADME properties, and binding-free energies compared to 4-[[(2-amino-4-oxo-3,4-dihydropteridin-6-yl)methyl]amino]-N-(3,4-dimethyl-1,2-oxazol-5-yl)benzene-1-sulfonamide, DrugBank compounds, and published inhibitors. The proposed leads are also validated by receiver operative characteristic (ROC) curve metrics in the presence of thousand decoys and the best docked existing compounds against DHPS. Long-range molecular dynamics (MD) simulations for 100 ns are executed after post-docking evaluations. Trajectory analysis shows that inter-molecular interactions of the lead-dihydropteroate synthase docking complex are stable throughout the entire runtime of MD simulations than 6MB-DHPS complex and Eliglustat-DHPS complex. The study outcomes show good competitive binding propensity and active-tunneling of leads over the existing inhibitors, thereby these leads could be ideal inhibitors against dihydropteroate synthase to target Helicobacter pylori) [Satuluri 2020]; metabolism (the enzyme catalyzes the condensation between (7,8-dihydropterin-6-yl)methyl diphosphate and 4-aminobenzoate to produce 7,8-dihydropteroate, a precursor of tetrahydrofolate. It plays a great role in folate synthesis pathway essential for amino acids biosynthesis) [Satuluri 2020]
Variants in Helicobacter pylori: G58A (site-directed mutagenesis, cannot replace DHPR in Escherichia coli, affects the binding affinity for FMN) [Levin 2007]; K31A (site-directed mutagenesis, can replace DHPR in Escherichia coli, affects the binding affinity for FMN) [Levin 2007]; K51A (site-directed mutagenesis, can replace DHPR in Escherichia coli, affects the binding affinity for FMN) [Levin 2007]; K92E (site-directed mutagenesis, can replace DHPR in Escherichia coli, affects the binding affinity for FMN) [Levin 2007]; M28E (site-directed mutagenesis, can replace DHPR in Escherichia coli, affects the binding affinity for FMN) [Levin 2007]; DHPS contains also dihydropteroate reductase activity [Levin 2007]
Cloning in Helicobacter pylori: expression in Escherichia coli [Levin 2007]
Names used in Helicobacter pylori: 7,8-dihydropteroate synthase [Levin 2007]; DHPS [Levin 2007]; DHPS/DHPR [Levin 2007]; dihydropteroate synthase [Levin 2007]; FolP [Levin 2007]

Protein in Staphylococcus aureus: folP (O05701) [Hampele 1997, Griffith 2018]; studied in [Hammoudeh 2014]
Natural substrates and products in Staphylococcus aureus: 2-amino-4-hydroxy-6-hydroxymethyl-7,8-dihydropteridine diphosphate + 4-aminobenzoate -> diphosphate + 7,8-dihydropteroate [Hampele 1997]; (7,8-dihydropterin-6-yl)methyl diphosphate + 4-aminobenzoate -> diphosphate + 7,8-dihydropteroate [Hammoudeh 2014]
Inhibitors (-) in Staphylococcus aureus: 2-(7-amino-1-methyl-4,5-dioxo-1,4,5,6-tetrahydropyrimido[4,5-c]pyridazin-3-yl)propanoic acid (46% inhibition at 0.25 mM) [Hammoudeh 2014]; N-(4-(trifluoromethyl)-benzylidene)-1-(4-(trifluoromethyl))benzylamine (complete inhibition at 0.25 mM) [Hammoudeh 2014]
IC50 in Staphylococcus aureus: 0.017 mM for 2-(7-amino-1-methyl-4,5-dioxo-1,4,5,6-tetrahydropyrimido[4,5-c]pyridazin-3-yl)propanoic acid (at pH 7.6 and 37°C) [Hammoudeh 2014]
Function in Staphylococcus aureus: drug target (dihydropteroate synthase is the target of the sulfonamide class of drugs) [Griffith 2018]
Variants in Staphylococcus aureus: E208K (mutation restores trimethoprim susceptibility closer to wild-type levels while further increasing sulfonamide resistance) [Griffith 2018]; F17L (mutation directly lead to sulfonamide resistance while increasing susceptibility to trimethoprim) [Griffith 2018]; S18L (mutation directly lead to sulfonamide resistance while increasing susceptibility to trimethoprim) [Griffith 2018]; T51M (mutation directly lead to sulfonamide resistance while increasing susceptibility to trimethoprim) [Griffith 2018]
Subunits in Staphylococcus aureus: dimer [Hampele 1997]
Molecular weight in Staphylococcus aureus: 61300 Da [Hampele 1997]
Cloning in Staphylococcus aureus: expression in Escherichia coli [Hampele 1997]
Names used in Staphylococcus aureus: DHPS [Hammoudeh 2014, Griffith 2018]; FolP [Hammoudeh 2014]

Protein in Escherichia coli MC4100: folP (P0AC13) [Talarico 1991]
Substrates and products in Escherichia coli MC4100: 2-amino-4-hydroxy-6-hydroxymethyl-7,8-dihydropteridine diphosphate + 4-aminobenzoate -> diphosphate + 7,8-dihydropteroate [Talarico 1991]
KM in Escherichia coli MC4100: 0.0005 mM for 4-Aminobenzoate [Talarico 1991]; 0.0019 mM for 2-Amino-4-hydroxy-6-hydroxymethyl-7,8-dihydropteridine diphosphate [Talarico 1991]
Specific activity in Escherichia coli MC4100: 3.7 µmol/min/mg [Talarico 1991]
Localisation in Escherichia coli MC4100: cytosol [Talarico 1991]
Subunits in Escherichia coli MC4100: dimer (2 * 30000, SDS-PAGE) [Talarico 1991]
Molecular weight in Escherichia coli MC4100: 30000 Da (2 * 30000, SDS-PAGE) [Talarico 1991]; 52000-54000 Da (gel filtration) [Talarico 1991]
Temperature optimum in Escherichia coli MC4100: 37 °C (assay at) [Talarico 1991]
Storage in Escherichia coli MC4100: -20°C or -70°C, 20 mM Tris/HCl, pH 8.0, 5 weeks [Talarico 1991]
Purification in Escherichia coli MC4100: precipitation with ammonium sulfate followed by column chromatography [Talarico 1991]

Protein in Arabidopsis thaliana: CytHPPK/DHPS (Q1ENB6) [Storozhenko 2007]
Natural substrates and products in Arabidopsis thaliana: 2-amino-4-hydroxy-6-hydroxymethyl-7,8-dihydropteridine diphosphate + 4-aminobenzoate -> diphosphate + 7,8-dihydropteroate [Storozhenko 2007]
Localisation in Arabidopsis thaliana: cytosol [Storozhenko 2007]; mitochondrion [Storozhenko 2007]
Variants in Arabidopsis thaliana: bifunctional enzyme, mitochondrial enzyme ubiquitously expressed, cytosolic enzyme only in reproductive tisse, construction of a chimeric protein containing the first 224 amino acids of cytosolic DHPS fused to GFP, expression in Arabidopsis thaliana, Arabidopsis thaliana mutant lacking DHPS indicates a role of DHPS in seed stress [Storozhenko 2007]
Cloning in Arabidopsis thaliana: expression in Escherichia coli as N-terminal His6 fusion [Storozhenko 2007]; expression in Saccharomyces cerevisiae Fol1 knockout Y26466 [Storozhenko 2007]
Purification in Arabidopsis thaliana: overexpression of the N-terminal His6 fusion protein in Escherichia coli, coexpression with chaperone genes to increase solubility [Storozhenko 2007]
Names used in Arabidopsis thaliana: 7,8-dihydropteroate synthase [Storozhenko 2007]; DHPS [Storozhenko 2007]; DHPS/DHPR [Storozhenko 2007]; dihydropteroate synthase [Storozhenko 2007]

References:
[Walter 1974] Walter, R.D.; Königk, E. Biosynthesis of folic acid compounds in plasmodia. Purification and properties of the 7,8-dihydropteroate-synthesizing enzyme from Plasmodium chabaudi (1974), Hoppe-Seyler's Z. Physiol. Chem., 355, 431-437.
[Walter 1980] Walter, R.D.; Königk, E. 7,8-Dihydropteroate-synthesizing enzyme from Plasmodium chabaudi (1980), Methods Enzymol., 66, 564-570.
[Talarico 1991] Talarico, T.L.; Dev, I.K.; Dallas, W.S.; Ferone, R.; Ray, P.H. Purification and partial characterization of 7,8-dihydro-6-hydroxymethylpterin-pyrophosphokinase and 7,8-dihydropteroate synthase from Escherichia coli MC4100 (1991), J. Bacteriol., 173, 7029-7032.
[Rebeille 1997] Rebeille, F.; Macherel, D.; Mouillon, J.M.; Garin, J.; Douce, R. Folate biosynthesis in higher plants: purification and molecular cloning of a bifunctional 6-hydroxymethyl-7,8-dihydropterin pyrophosphokinase/7,8-dihydropteroate synthase localized in mitochondria (1997), EMBO J., 16, 947-957.
[Hampele 1997] Hampele, I.C.; D'Arcy, A.; Dale, G.E.; Kostrewa, D.; Nielsen, J.; Oefner, C.; Page, M.G.P.; Schonfeld, H.J.; Stuber, D.; Then, R.L. Structure and function of the dihydropteroate synthase from Staphylococcus aureus (1997), J. Mol. Biol., 268, 21-30.
[Nopponpunth 1999] Nopponpunth, V.; Sirawaraporn, W.; Greene, P.J.; Santi, D.V. Cloning and expression of Mycobacterium tuberculosis and Mycobacterium leprae dihydropteroate synthase in Escherichia coli (1999), J. Bacteriol., 181, 6814-6821.
[Williams 2000] Williams, D.L.; Spring, L.; Harris, E.; Roche, P.; Gillis, T.P. Dihydropteroate synthase of Mycobacterium leprae and dapsone resistance (2000), Antimicrob. Agents Chemother., 44, 1530-1537.
[Mouillon 2002] Mouillon, J.M.; Ravanel, S.; Douce, R.; Rebeille, F. Folate synthesis in higher-plant mitochondria: coupling between the dihydropterin pyrophosphokinase and the dihydropteroate synthase activities (2002), Biochem. J., 363, 313-319.
[Robberts 2005] Robberts, F.J.; Chalkley, L.J.; Weyer, K.; Goussard, P.; Liebowitz, L.D. Dihydropteroate synthase and novel dihydrofolate reductase gene mutations in strains of Pneumocystis jirovecii from South Africa (2005), J. Clin. Microbiol., 43, 1443-1444.
[Iliades 2005] Iliades, P.; Meshnick, S.R.; Macreadie, I.G. Mutations in the Pneumocystis jirovecii DHPS gene confer cross-resistance to sulfa drugs (2005), Antimicrob. Agents Chemother., 49, 741-748.
[Cambau 2006] Cambau, E.; Carthagena, L.; Chauffour, A.; Ji, B.; Jarlier, V. Dihydropteroate synthase mutations in the folP1 gene predict dapsone resistance in relapsed cases of leprosy (2006), Clin. Infect. Dis., 42, 238-241.
[Levin 2007] Levin, I.; Mevarech, M.; Palfey, B.A. Characterization of a novel bifunctional dihydropteroate synthase/dihydropteroate reductase enzyme from Helicobacter pylori (2007), J. Bacteriol., 189, 4062-4069.
[Storozhenko 2007] Storozhenko, S.; Navarrete, O.; Ravanel, S.; De Brouwer, V.; Chaerle, P.; Zhang, G.F.; Bastien, O.; Lambert, W.; Rebeille, F.; Van Der Straeten, D. Cytosolic hydroxymethyldihydropterin pyrophosphokinase/dihydropteroate synthase from Arabidopsis thaliana: a specific role in early development and stress response (2007), J. Biol. Chem., 282, 10749-10761.
[Wissmann 2006] Wissmann, G.; Alvarez-Martinez, M.J.; Meshnick, S.R.; Dihel, A.R.; Prolla, J.C. Absence of dihydropteroate synthase mutations in Pneumocystis jirovecii from Brazilian AIDS patients (2006), J. Eukaryot. Microbiol., 53, 305-307.
[Hiromasa 2008] Hiromasa, Y.; Yan, X.; Roche, T.E. Specific ion influences on self-association of pyruvate dehydrogenase kinase isoform 2 (PDHK2), binding of PDHK2 to the L2 lipoyl domain, and effects of the lipoyl group-binding site inhibitor, Nov3r (2008), Biochemistry, 47, 2312-2324.
[Tyagi 2008] Tyagi, A.K.; Mirdha, B.R.; Guleria, R.; Mohan, A.; Luthra, K.; Singh, U.B. Study of dihydropteroate synthase (DHPS) gene mutations among isolates of Pneumocystis jiroveci (2008), Indian J. Med. Res., 128, 734-739.
[Lumb 2009] Lumb, V.; Das, M.K.; Mittra, P.; Ahmed, A.; Kumar, M.; Kaur, P.; Dash, A.P.; Singh, S.S.; Sharma, Y.D. Emergence of an unusual sulfadoxine-pyrimethamine resistance pattern and a novel K540N mutation in dihydropteroate synthetase in Plasmodium falciparum isolates obtained from Car Nicobar Island, India, after the 2004 Tsunami (2009), J. Infect. Dis., 199, 1064-1073.
[Hevener 2010] Hevener, K.E.; Yun, M.K.; Qi, J.; Kerr, I.D.; Babaoglu, K.; Hurdle, J.G.; Balakrishna, K.; White, S.W.; Lee, R.E. Structural studies of pterin-based inhibitors of dihydropteroate synthase (2010), J. Med. Chem., 53, 166-177.
[Yun 2012] Yun, M.; Wu, Y.; Li, Z.; Zhao, Y.; Waddell, M.; Ferreira, A.; Lee, R.; Bashford, D.; White, S. Catalysis and sulfa drug resistance in dihydropteroate synthase (2012), Science, 335, 1110-1114.
[Hammoudeh 2014] Hammoudeh, D.I.; Date, M.; Yun, M.K.; Zhang, W.; Boyd, V.A.; Viacava Follis, A.; Griffith, E.; Lee, R.E.; Bashford, D.; White, S.W. Identification and characterization of an allosteric inhibitory site on dihydropteroate synthase (2014), ACS Chem. Biol., 9, 1294-1302.
[Capasso 2014] Capasso, C.; Supuran, C.T. Sulfa and trimethoprim-like drugs - antimetabolites acting as carbonic anhydrase, dihydropteroate synthase and dihydrofolate reductase inhibitors (2014), J. Enzyme Inhib. Med. Chem., 29, 379-387.
[Nasr 2020] Nasr, T.; Bondock, S.; Ibrahim, T.M.; Fayad, W.; Ibrahim, A.B.; AbdelAziz, N.A.; Sakr, T.M. New acrylamide-sulfisoxazole conjugates as dihydropteroate synthase inhibitors (2020), Bioorg. Med. Chem., 28, 115444 .
[Zhao 2016] Zhao, Y.; Shadrick, W.R.; Wallace, M.J.; Wu, Y.; Griffith, E.C.; Qi, J.; Yun, M.K.; White, S.W.; Lee, R.E. Pterin-sulfa conjugates as dihydropteroate synthase inhibitors and antibacterial agents (2016), Bioorg. Med. Chem. Lett., 26, 3950-3954 .
[Griffith 2018] Griffith, E.C.; Wallace, M.J.; Wu, Y.; Kumar, G.; Gajewski, S.; Jackson, P.; Phelps, G.A.; Zheng, Z.; Rock, C.O.; Lee, R.E.; White, S.W. The structural and functional basis for recurring sulfa drug resistance mutations in Staphylococcus aureus dihydropteroate synthase (2018), Front. Microbiol., 9, 1369 .
[Satuluri 2020] Satuluri, S.H.; Katari, S.K.; Pasala, C.; Amineni, U. Novel and potent inhibitors for dihydropteroate synthase of Helicobacter pylori (2020), J. Recept. Signal Transduct. Res., 40, 246-256 .
[Chotpatiwetchkul 2017] Chotpatiwetchkul, W.; Boonyarattanakalin, K.; Gleeson, D.; Gleeson, M.P. Exploring the catalytic mechanism of dihydropteroate synthase elucidating the differences between the substrate and inhibitor (2017), Org. Biomol. Chem., 15, 5593-5601 .